A KEGG ortholog group

Pathways:
  Cornified envelope formation (map04382)

Name of this ortholog: protein S100-A6
KEGG ortholog K23764
Symbol: S100A6

Genes in model organisms:
  Homo sapiens (human): S100A6
  Mus musculus (house mouse): S100a6
  Rattus norvegicus (rat): S100a6

Cross-references:
  TC: 8.A.81.1

References:
  Calabretta B et al. Molecular cloning of the cDNA for a growth factor-inducible gene with strong homology to S-100, a calcium-binding protein. J Biol Chem 261:12628-32 (1986) PMID:3755724
